MNXR170318: 25S rRNA (uracil(2634)-N(3))-methyltransferase

Reaction: uridine in 25S rRNA + S-adenosyl-L-methionine = N(3)-methyluridine in 25S rRNA + S-adenosyl-L-homocysteine
Not balanced or not checked.
EC numbers: 2.1.1.313 (25S rRNA (uracil(2634)-N(3))-methyltransferase)

The same reaction in each source database:
- Rhea 54588: uridine in 25S rRNA + S-adenosyl-L-methionine = N(3)-methyluridine in 25S rRNA + S-adenosyl-L-homocysteine + H(+)
